Il21r+Il2rg
Organism: Mus musculus

Ligands in cell-cell communication lists:
- Il21 (Interleukin-21): listed by CellChatDB v2, LIANA mouse consensus; IL2 signalling; secreted signaling; KEGG: mmu04060